COQ2 (Homo sapiens): relations recorded in Comparative Toxicogenomics Database
Gene-to-gene relations here were derived automatically, often by joining two papers through a shared chemical. They need not mean that one gene acts on the other.

COQ2 has its expression controlled by NOG [PMID 27188386].
COQ2 has its state changed by AQP7 [PMID 11972053, 32406909]; AQP9 [PMID 11972053, 19341753, 32406909]; AS3MT [PMID 28537708, 32406909]; CTSL [PMID 23968587, 32406909]; GSTO1 [PMID 16930657, 32406909]; PNP [PMID 12928150, 19248796, 32406909]; SLCO1B1 [PMID 16479312, 32406909].
COQ2 is affected by (-)-epigallocatechin 3-gallate [PMID 22079256]; Arsenic [PMID 25304211]; Arsenic Trioxide [PMID 27829220]; N(alpha)-methyl-L-tryptophan [PMID 31054353]; Resveratrol [PMID 19167446, 23557933]; acrylamide [PMID 32763439]; aristolochic acid A [PMID 33212167]; arsenite(3-) [PMID 32406909]; bisphenol A [PMID 29275510, 31601247]; carbonyl cyanide p-trifluoromethoxyphenylhydrazone [PMID 21308897]; cobalt dichloride [PMID 19320972, 19376846]; copper(II) sulfate [PMID 19549813]; coumestrol [PMID 19167446]; dorsomorphin [PMID 27188386]; ethyl methanesulfonate [PMID 23649840]; formaldehyde [PMID 23649840]; hydrogen peroxide [PMID 21308897]; methyl methanesulfonate [PMID 23649840]; methylisothiazolinone [PMID 31629900]; paracetamol [PMID 25704631, 33387578]; phenethyl isothiocyanate [PMID 26678675]; potassium chromate [PMID 22079256]; sunitinib [PMID 31533062]; urethane [PMID 28818685]; valproic acid [PMID 23179753, 25979313, 26272509, 27188386].
COQ2 is in a complex with G3BP1.